A compound

## Properties
Formula: C18H36O4
Exact mass: 316.2614
Mol weight: 316.48

## Reactions
(9S,10S)-10-Hydroxy-9-(phosphonooxy)octadecanoate + H2O <=> this compound + Orthophosphate (R07582, EC 3.1.3.76)

## Classification
Lipids > FA  Fatty acyls > FA02 Octadecanoids > FA0200 Other Octadecanoids

This compound is (9S,10S)-9,10-Dihydroxyoctadecanoate.
KEGG compound C15988

## Cross-references
PubChem: 47205301
LIPIDMAPS: LMFA02000238
NIKKAJI: J612.389I
